Ndufa1 (MGI:MGI:1929511)
GO-CAM causal activity model. Organism: Mus musculus.

Other statements:
- Ndufa1 (located in mitochondrion (part of brain)) [high throughput direct assay: PMID 14651853]
- Ndufa1 (located in mitochondrion (part of heart)) [high throughput direct assay: PMID 14651853]
- Ndufa1 (located in mitochondrion (part of liver)) [high throughput direct assay: PMID 14651853]
- Ndufa1 (located in mitochondrion (part of metanephros)) [high throughput direct assay: PMID 14651853]
- Ndufa1 (located in mitochondrion) [sequence orthology: GO_REF:0000008]